Reaction: pyruvate (MNXM23) + NH4(+) (MNXM729302) + L-cysteine (MNXM738068) = L-lanthionine (MNXM732707) + H2O (WATER)
Mass and charge balanced.
Compounds:
- pyruvate (MNXM23; chebi:15361), C3H3O3, charge -1, SMILES CC(=O)C(=O)[O-]
- NH4(+) (MNXM729302; chebi:28938), H4N, charge 1, SMILES [H][N+]([H])([H])[H]
- L-cysteine (MNXM738068; chebi:35235), C3H7NO2S, charge 0, SMILES [NH3+][C@@H](CS)C(=O)[O-]
- L-lanthionine (MNXM732707; chebi:178193), C6H12N2O4S, charge 0, SMILES [NH3+][C@@H](CSC[C@H]([NH3+])C(=O)[O-])C(=O)[O-]
- H2O (WATER; mnx:WATER), H2O, charge 0, SMILES [H]O[H]

The same reaction in each source database:
- SABIO-RK: H2O + Lanthionine = Pyruvate + L-Cysteine + NH3

Names: dimethylpropiothetin dethiomethylase
EC numbers: 4.4.1.3 (dimethylpropiothetin dethiomethylase)
Source identifiers: SABIO-RK 13971
MetaNetX MNXR132508
